Pathway figure: Caspase-dependent and -independent apoptosis pathways utilized by cytotoxic T-cells (CTLs) and NK-cells and mechanisms of bone marrow microenvironment-mediated immune resistance
Paper: Challenges for Immunotherapy in Multiple Myeloma: Bone Marrow Microenvironment-Mediated Immune Suppression and Immune Resistance. Lisa C. Holthof, et al. Cancers (Basel). 2020 Apr;12(4):988. PMC7226482, F2
Possible Homo sapiens genes, matched automatically to the figure's text: CD28, FADD, BAX, BID, NDUFS3, XIAP, SET, STAT3, TNF, HGF, IGF1, MSC
Possible Mus musculus genes, matched automatically to the figure's text: Cd28, Fas, Fadd, Bax, Bid, Ndufs3, Xiap, Set, ras, Stat3, Tnf, Hgf, Msc

Caption: Caspase-dependent and -independent apoptosis pathways utilized by cytotoxic T-cells (CTLs) and NK-cells and mechanisms of bone marrow microenvironment-mediated immune resistance. Apoptosis, the programmed cell death that is a consequence of DNA damage in the nucleus, occurs through caspase-dependent and -independent mechanisms. Cytotoxic immune cells such as CTLs and NK-cells (not depicted) utilize both mechanisms to kill cancer cells. The most important elements of both caspase-dependent and -independent pathways are depicted with green backgrounds. The molecules depicted with red backgrounds are the negative regulators of these pathways. Green arrows depict the activation, red arrows depict the inhibition/inactivation of the indicated molecules/processes. In caspase-dependent apoptosis, the DNA-fragmentation is executed by caspase-3 and -7, which are activated through two main pathways: i) the Extrinsic Pathway that is initiated by triggering of death-cell receptors and is mediated by caspase-8, and ii) the Intrinsic pathway that involves mitochondrial destabilization and is initiated by activation of BIM/BID by caspase-8 and granzyme-B. CTLs and NK-cells mediate the caspase-independent apoptosis mainly by granzyme-A, which causes the release of ROS through activation of the mitochondrial Complex I Protein Ndufs3. In this pathway, the enzyme NM23-H1 ultimately causes single stranded DNA damage by making DNA nicks. The indicated soluble factors produced by MSCs and osteoclasts, but mainly the stroma-MM cell interactions via integrins and NOTCH can significantly upregulate the negative regulators of apoptosis via the activation of the indicated survival/proliferation pathways. The final result of these interactions between MM- and accessory-cells is the development of resistance against the cytotoxic machinery of immune killer cells, in a similar fashion how drug resistance is induced.
